Reaction class: C1a-C6a:*+*-O6a+O6a:C2y-C2y
KEGG reaction class RC03534 (atom-type changes at the reaction centre, the different atoms and the matched atoms)

Substrate-product pairs:
  cis-trans-Nepetalactol / 7-Deoxyloganetate
  (S)-beta-Macrocarpene / Zealexin A1

Reactions:
  (S)-beta-Macrocarpene + 3 Oxygen + 3 [Reduced NADPH---hemoprotein reductase] <=> Zealexin A1 + 4 H2O + 3 [Oxidized NADPH---hemoprotein reductase] (R12226)
  cis-trans-Nepetalactol + 3 [Reduced NADPH---hemoprotein reductase] + 3 Oxygen <=> 7-Deoxyloganetate + 3 [Oxidized NADPH---hemoprotein reductase] + 4 H2O (R12230)
